MNXR162484: Enoyl Coenzyme A Hydratase

Reaction: (3S)-3-Hydroxy-Cis-8-Tetradecenoyl Coenzyme A = Trans-2-Cis-8-Tetradecadienoyl Coenzyme A + H2O
Mass and charge balanced.
Compounds:
- (3S)-3-Hydroxy-Cis-8-Tetradecenoyl Coenzyme A (MNXM744488; biggM:CE4790), C35H56N7O18P3S, charge -4, SMILES CCCCC/C=C/CCCC[C@H](O)CC(=O)SCCNC(=O)CCNC(=O)C(O)C(C)(C)COP(=O)([O-])OP(=O)([O-])OC[C@H]1O[C@@H](N2C=NC3=C(N)N=CN=C32)[C@@H](O)[C@H]1OP(=O)([O-])[O-]
- Trans-2-Cis-8-Tetradecadienoyl Coenzyme A (MNXM744506; biggM:CE5120), C35H54N7O17P3S, charge -4, SMILES CCCCC/C=C\CCCC/C=C/C(=O)SCCNC(=O)CCNC(=O)C(O)C(C)(C)COP(=O)([O-])OP(=O)([O-])OCC1O[C@H](N2C=NC3=C2N=CN=C3N)C(O)C1OP(=O)([O-])[O-]
- H2O (WATER; mnx:WATER), H2O, charge 0, SMILES [H]O[H]

The same reaction in each source database:
- BiGG RE3004M (Enoyl Coenzyme A Hydratase): (3S)-3-Hydroxy-Cis-8-Tetradecenoyl Coenzyme A = H2O H2O + Trans-2-Cis-8-Tetradecadienoyl Coenzyme A
